Anti-Müllerian Hormone (AMH), signaling pathway in granulosa cells
Comparative Analysis of Controlled Ovarian Hyperstimulation and Modified Natural Cycle Protocols on Gene Expression and Quality of Oocytes, Zygotes, and Embryos in Assisted Reproductive Technology (ART). Sanja Dević Pavlić, et al. Int J Mol Sci. 2024 Dec;25(24). PMC11676253, F1

Anti-Müllerian Hormone (AMH), signaling pathway in granulosa cells. This figure shows AMH binding to its receptor Anti-Müllerian Hormone Receptor Type 2 (AMHR2) on granulosa cells, regulating folliculogenesis. Follicle-Stimulating Hormone Receptor (FSHR), and Androgen Receptor (AR) are also depicted, reflecting their roles in follicular development and hormone response. AMH modulates follicle recruitment and Follicle-Stimulating Hormone (FSH) sensitivity, essential for ovarian reserve and fertility. Created with BioRender.com

Candidate Homo sapiens genes, from OCR of the figure and alias matching: AMH, AR, FSHR, AMHR2
